Organism: Homo sapiens
Source: PhosphoSitePlus regulatory sites

Modified sites with a known effect (1):
- K59 acetylation: VFRYSLQkLAYTVSR | function: protein stabilization; protein conformation | note: Substitutions K59D, P, W were the only three amino acids were found with the highest pathogenic destabilizing impact by in silico analysis. | PMID 37987927

Protein: NNAT (neuronatin)
UniProt: Q16517
